Caption: Positive (A) and negative (B) ADAR correlation with genes involved in important cellular processes. Only genes with a Spearman correlation > 0.4, <−0.4 and p < 0.05 were indicated in the REACTOME pathway analysis as yellow lanes in the graphs
Paper: Expression Profile and Clinical Relevance of ADAR Family Genes in Head and Neck Squamous Cell Carcinoma. Tomasz Kolenda, et al. Genes (Basel). 2025 Nov;16(11). PMC12652663, F8
Pathway figure: Positive (A) and negative (B) ADAR correlation with genes involved in important cellular processes
